TPP regulon
Thermoanaerobacter tengcongensis MB4, RegPrecise 3

Biological process: Thiamine biosynthesis
Effector: Thiamine pyrophosphate
Regulator family: RF00059
Regulog: TPP - Thermoanaerobacterales
Regulator type: RNA regulatory element
Size: 6 genes in 3 operons
Method: comparative genomics reconstruction; positions are relative to the first gene's start codon

Regulated operons:
- thiD-oarX-thiE-thiM. Element: ATCAAAGTGCTAGGG... at -163 (score 85.5). Genes: thiD (TTE2235): Phosphomethylpyrimidine kinase (EC 2.7.4.7); oarX (TTE2234): Thiamin-related 3-oxoacyl-[acyl-carrier protein] reductase OarX; thiE (TTE2233): Thiamin-phosphate pyrophosphorylase (EC 2.5.1.3); thiM (TTE2232): Hydroxyethylthiazole kinase (EC 2.7.1.50).
- thiC. Element: ACTCAAGTGCTAGGG... at -172 (score 85). Genes: thiC (TTE1565): Thiamin biosynthesis protein ThiC.
- thiT. Element: TTATGTCCGCTGGGG... at -168 (score 76). Genes: thiT (TTE2512): Substrate-specific component ThiT of thiamin ECF transporter.
